fluorescein 5-maleimide
Rattus norvegicus, Comparative Toxicogenomics Database, MeSH C037041

Fluorescein 5-maleimide binds to protein:
- Vdac1 (PMID 20192921)
